Drug: Uprosertib (USAN/INN)
KEGG drug D10674

[Properties]
  Formula: C18H16Cl2F2N4O2
  Exact mass: 428.0618
  Mol weight: 429.24

[Efficacy]
  Antineoplastic, AKT serine/threonine kinase inhibitor

[Targets]
  AKT (PKB)

[Classification]
  Target-based classification of drugs > Protein kinases > Serine/threonine kinases > AGC group > AKT (PKB)

[Cross-references]
  CAS: 1047634-65-0
  PubChem: 254741635
